Reaction: carbamoyl adenylate (MNXM145614) + tobramycin (MNXM95926) = H(+) (MNXM1) + nebramycin 5' (MNXM64297) + AMP (MNXM728294)
Mass and charge balanced.

The same reaction in each source database:
- KEGG: O-Carbamoyladenylate + Tobramycin <=> AMP + Nebramycin 5'
- MetaCyc: tobramycin + (O-carbamoyl)adenylate = nebramycin 5' + AMP + H+
- Rhea: tobramycin + carbamoyl adenylate = nebramycin 5' + AMP + H(+)
- ModelSEED: Tobramycin + O-Carbamoyladenylate = AMP + H+ + Nebramycin factor 5'

Names: tobramycin:carbamoyl phosphate ligase (AMP,phosphate-forming); nebramycin 5' synthase
EC numbers: 6.1.2.2 (nebramycin 5' synthase)
Source identifiers: KEGG R10543, MetaCyc RXN-13168, Rhea 36383, ModelSEED rxn40314
MetaNetX MNXR113874
